# PAK6 (p21 (RAC1) activated kinase 6)

Organism: Homo sapiens
Source: iPTMnet

Substrates (phosphorylation sites) (3):
- BAD (BCL2 associated agonist of cell death): S75 (neXtProt); PMID 20054820
- PACSIN1 (protein kinase C and casein kinase substrate in neurons 1): S346 (neXtProt); PMID 22371566
- PAK6 (p21 (RAC1) activated kinase 6): S560 (neXtProt); PMID 14573606
